Relations of Homo sapiens PYCR1 in Recon X, through Pathway Commons
These relations were computed from reaction records, so a cited paper may support only one of the underlying steps.

PYCR1 catalyses a step that follows the step catalysed by AACS [PMID 438652, 6173037, 10749848, 10843999, 10884298, 12623130 and 1 more]; AANAT [PMID 438652, 6173037, 8661026, 10749848, 10884298, 15026425]; ACAA1 [PMID 3597357, 4062874, 9214289, 10502673]; ACAA2 [PMID 3597357, 4062874, 9214289, 10502673]; ACADVL [PMID 12654921, 20195903, 20490924]; ACAT2 [PMID 438652, 6173037, 10749848, 10884298, 15026425]; ACOT12 [PMID 238571, 438652, 2901103, 6109001, 6173037, 10749848 and 6 more]; ACOT6 [PMID 438652, 6173037, 9153233, 10092594, 10578051, 10749848 and 9 more]; ACP2 [PMID 438652, 3741411, 6173037, 6884990, 10749848, 10884298 and 3 more]; ACP3 [PMID 438652, 3741411, 6173037, 6884990, 10749848, 10884298 and 3 more]; ACP5 [PMID 438652, 3741411, 6173037, 6884990, 10749848, 10884298 and 3 more]; ACP6 [PMID 438652, 3741411, 6173037, 6884990, 10749848, 10884298 and 3 more]; ACSBG2 [PMID 438652, 6173037, 10749848, 10884298, 15026425, 16868315 and 1 more]; ACSL1 [PMID 438652, 1531127, 6173037, 10749848, 10884298, 15026425 and 1 more]; ACSL3 [PMID 438652, 1531127, 6173037, 10749848, 10884298, 15026425 and 1 more]; ACSL4 [PMID 438652, 6173037, 10749848, 10884298, 15026425, 15292367]; ACSL5 [PMID 438652, 1531127, 6173037, 10749848, 10884298, 15026425]; ACSS2 [PMID 438652, 6173037, 10749848, 10843999, 10884298, 12623130 and 1 more]; ADK [PMID 438652, 6173037, 10749848, 10884298, 15026425]; ADSL [PMID 438652, 1302001, 2004782, 6173037, 10749848, 10884298 and 1 more]; AGPAT1 [PMID 438652, 6173037, 10749848, 10884298, 15026425]; AGPAT2 [PMID 438652, 6173037, 10749848, 10884298, 15026425]; AGPAT4 [PMID 438652, 6173037, 10749848, 10884298, 15026425]; AGPAT5 [PMID 438652, 6173037, 10749848, 10884298, 15026425]; AK1 [PMID 438652, 6173037, 10749848, 10884298, 15026425].
PYCR1 catalyses a step that follows the step catalysed by AK5 [PMID 438652, 6173037, 9434148, 10749848, 10884298, 15026425]; AK7 [PMID 438652, 6173037, 10749848, 10884298, 15026425]; ALDH1A3 [PMID 438652, 6173037, 6884990, 10749848, 10884298, 11579996 and 3 more]; ALDH1B1 [PMID 3597357, 9214289, 10453733, 11047755]; ALDH2 [PMID 3597357, 9214289, 10453733, 11047755]; ALDH3A1 [PMID 438652, 6173037, 6884990, 10749848, 10884298, 11579996 and 3 more]; ALDH3A2 [PMID 3597357, 9214289, 10453733, 11047755]; ALDH3B1 [PMID 438652, 6173037, 6884990, 10749848, 10884298, 11579996 and 3 more]; ALDH3B2 [PMID 438652, 6173037, 6884990, 10749848, 10884298, 11579996 and 3 more]; ALDH7A1 [PMID 3597357, 9214289, 10453733, 11047755]; ALDH9A1 [PMID 3597357, 9214289, 10453733, 11047755]; ALPG [PMID 438652, 3741411, 6173037, 6884990, 10749848, 10884298 and 3 more]; ALPI [PMID 438652, 3741411, 6173037, 6884990, 10749848, 10884298 and 3 more]; ALPL [PMID 438652, 3741411, 6173037, 6884990, 10749848, 10884298 and 3 more]; ALPP [PMID 438652, 3741411, 6173037, 6884990, 10749848, 10884298 and 3 more]; APRT [PMID 438652, 6173037, 10749848, 10884298, 14674717, 15026425 and 1 more]; ASNS [PMID 438652, 2564390, 2886907, 6173037, 10749848, 10884298 and 1 more]; BAAT [PMID 438652, 6173037, 9153233, 10092594, 10578051, 10749848 and 10 more]; BCKDHA [PMID 1429740, 2914958, 3597357, 9214289]; BCKDHB [PMID 1429740, 2914958, 3597357, 9214289]; BPNT1 [PMID 438652, 6173037, 10224133, 10749848, 10884298, 15026425]; CFAP410 [PMID 340460, 2115809, 2923620, 3338458, 3597357, 8401296 and 7 more]; CHAT [PMID 438652, 6173037, 10749848, 10861222, 10884298, 15026425]; COASY [PMID 438652, 6173037, 10749848, 10884298, 15026425]; COQ3 [PMID 1965190, 3597357, 7380842, 9214289, 10777520, 11051212].
PYCR1 catalyses a step that follows the step catalysed by CPT1A [PMID 44, 438652, 1988962, 3955080, 6173037, 7551818 and 35 more]; CPT1B [PMID 44, 438652, 1988962, 3955080, 6173037, 7551818 and 35 more]; CPT1C [PMID 44, 438652, 1988962, 3955080, 6173037, 7551818 and 35 more]; CPT2 [PMID 44, 438652, 1988962, 3955080, 6173037, 7551818 and 36 more]; DBT [PMID 1429740, 2914958, 3597357, 9214289]; DGAT1 [PMID 438652, 6173037, 10749848, 10884298, 11481335, 15026425]; DGAT2 [PMID 438652, 6173037, 10749848, 10884298, 11481335, 15026425]; DHODH [PMID 3597357, 9214289, 9693067, 10727948]; DLD [PMID 1429740, 2914958, 3597357, 9214289]; ECI1 [PMID 8012501, 8188243, 15351645]; ELOVL4 [PMID 438652, 6173037, 10749848, 10884298, 11138005, 15026425 and 1 more]; ENPP1 [PMID 438652, 1315502, 3741411, 6173037, 6884990, 10749848 and 4 more]; ENTPD1 [PMID 3081514, 3597357, 9214289]; ENTPD3 [PMID 3081514, 3597357, 9214289]; ENTPD8 [PMID 3081514, 3597357, 9214289]; ETFDH [PMID 3597357, 9214289, 10444348, 12049629]; FAM227B [PMID 438652, 448355, 487087, 6173037, 10749848, 10884298 and 1 more]; FASN [PMID 438652, 2669958, 6173037, 9759482, 10749848, 10884298 and 5 more]; GALK1 [PMID 438652, 448355, 487087, 6173037, 10749848, 10884298 and 1 more]; GLYAT [PMID 657530, 3597357, 3707752, 9214289, 11406611]; GMPS [PMID 438652, 6173037, 10749848, 10884298, 15026425]; GNPAT [PMID 438652, 6173037, 9459311, 10749848, 10884298, 15026425]; GNPNAT1 [PMID 438652, 6173037, 10749848, 10884298, 15026425]; GPAT4 [PMID 438652, 6173037, 10749848, 10884298, 15026425]; GPD2 [PMID 438652, 1924964, 2009071, 2884217, 6173037, 7341659 and 4 more].
PYCR1 catalyses a step that follows the step catalysed by HADHB [PMID 3597357, 4062874, 9214289, 10502673, 12654921, 20195903 and 1 more]; HIBCH [PMID 438652, 6173037, 8824301, 10749848, 10884298, 15026425]; HLCS [PMID 438652, 6173037, 10749848, 10884298, 15026425]; HMGCR [PMID 438652, 6173037, 6833883, 10749848, 10884298, 15026425 and 2 more]; HMGCS1 [PMID 438652, 1358203, 6173037, 10749848, 10884298, 15026425]; HMGCS2 [PMID 438652, 1358203, 6173037, 10749848, 10884298, 15026425]; IDH1 [PMID 438652, 1735445, 1988962, 2355017, 6173037, 6361812 and 4 more]; IDH2 [PMID 438652, 1735445, 1988962, 2355017, 6173037, 6361812 and 4 more]; IVD [PMID 3597357, 9214289]; MARK1 [PMID 340460, 2115809, 2923620, 3338458, 3597357, 8401296 and 7 more]; MCCC1 [PMID 3597357, 9214289, 11181649, 11406611]; MCCC2 [PMID 3597357, 9214289, 11181649, 11406611]; MOGAT1 [PMID 438652, 6173037, 10749848, 10884298, 15026425]; MOGAT2 [PMID 438652, 6173037, 10749848, 10884298, 15026425]; MPST [PMID 8012501, 8188243, 12654921]; MYO5B [PMID 3597357, 4062874, 9214289, 10502673]; NADSYN1 [PMID 438652, 6173037, 10749848, 10884298, 15026425]; NDUFA1 [PMID 3597357, 7180843, 9214289, 19185523, 19185524]; NDUFA10 [PMID 3597357, 7180843, 9214289, 19185523, 19185524]; NDUFA11 [PMID 3597357, 7180843, 9214289, 19185523, 19185524]; NDUFA12 [PMID 3597357, 7180843, 9214289, 19185523, 19185524]; NDUFA13 [PMID 3597357, 7180843, 9214289, 19185523, 19185524]; NDUFA2 [PMID 3597357, 7180843, 9214289, 19185523, 19185524]; NDUFA3 [PMID 3597357, 7180843, 9214289, 19185523, 19185524]; NDUFA4 [PMID 3597357, 7180843, 9214289, 19185523, 19185524].
PYCR1 catalyses a step that follows the step catalysed by NDUFA5 [PMID 3597357, 7180843, 9214289, 19185523, 19185524]; NDUFA6 [PMID 3597357, 7180843, 9214289, 19185523, 19185524]; NDUFA7 [PMID 3597357, 7180843, 9214289, 19185523, 19185524]; NDUFA8 [PMID 3597357, 7180843, 9214289, 19185523, 19185524]; NDUFA9 [PMID 3597357, 7180843, 9214289, 19185523, 19185524]; NDUFAB1 [PMID 3597357, 7180843, 9214289, 19185523, 19185524]; NDUFB1 [PMID 3597357, 7180843, 9214289, 19185523, 19185524]; NDUFB10 [PMID 3597357, 7180843, 9214289, 19185523, 19185524]; NDUFB2 [PMID 3597357, 7180843, 9214289, 19185523, 19185524]; NDUFB3 [PMID 3597357, 7180843, 9214289, 19185523, 19185524]; NDUFB4 [PMID 3597357, 7180843, 9214289, 19185523, 19185524]; NDUFB5 [PMID 3597357, 7180843, 9214289, 19185523, 19185524]; NDUFB6 [PMID 3597357, 7180843, 9214289, 19185523, 19185524]; NDUFB7 [PMID 3597357, 7180843, 9214289, 19185523, 19185524]; NDUFB8 [PMID 3597357, 7180843, 9214289, 19185523, 19185524]; NDUFB9 [PMID 3597357, 7180843, 9214289, 19185523, 19185524]; NDUFC1 [PMID 3597357, 7180843, 9214289, 19185523, 19185524]; NDUFC2 [PMID 3597357, 7180843, 9214289, 19185523, 19185524]; NDUFS1 [PMID 3597357, 7180843, 9214289, 19185523, 19185524]; NDUFS2 [PMID 3597357, 7180843, 9214289, 19185523, 19185524]; NDUFS3 [PMID 3597357, 7180843, 9214289, 19185523, 19185524]; NDUFS4 [PMID 3597357, 7180843, 9214289, 19185523, 19185524]; NDUFS5 [PMID 3597357, 7180843, 9214289, 19185523, 19185524]; NDUFS6 [PMID 3597357, 7180843, 9214289, 19185523, 19185524]; NDUFS7 [PMID 3597357, 7180843, 9214289, 19185523, 19185524].
PYCR1 catalyses a step that follows the step catalysed by NDUFS8 [PMID 3597357, 7180843, 9214289, 19185523, 19185524]; NDUFV1 [PMID 3597357, 7180843, 9214289, 19185523, 19185524]; NDUFV2 [PMID 3597357, 7180843, 9214289, 19185523, 19185524]; NDUFV3 [PMID 3597357, 7180843, 9214289, 19185523, 19185524]; NUDT12 [PMID 438652, 3741411, 6173037, 6884990, 10749848, 10884298 and 3 more]; NUDT2 [PMID 438652, 6173037, 7767787, 9479504, 10749848, 10884298 and 1 more]; NUDT5 [PMID 438652, 6173037, 10567213, 10722730, 10749848, 10884298 and 2 more]; OXSM [PMID 438652, 6173037, 9759482, 10749848, 10884298, 14598172 and 2 more]; PDE10A [PMID 438652, 6173037, 8884271, 9210593, 9419816, 10725373 and 18 more]; PDE11A [PMID 438652, 6173037, 8884271, 9210593, 9419816, 10725373 and 18 more]; PDE1B [PMID 438652, 6173037, 8884271, 9210593, 9419816, 10725373 and 18 more]; PDE1C [PMID 438652, 6173037, 8884271, 9210593, 9419816, 10725373 and 18 more]; PDE3A [PMID 438652, 6173037, 8884271, 9210593, 9419816, 10725373 and 18 more]; PDE4A [PMID 438652, 6173037, 8884271, 9210593, 9419816, 10725373 and 18 more]; PDE4B [PMID 438652, 6173037, 8884271, 9210593, 9419816, 10725373 and 18 more]; PDE4D [PMID 438652, 6173037, 8884271, 9210593, 9419816, 10725373 and 18 more]; PDE7B [PMID 438652, 6173037, 8884271, 9210593, 9419816, 10725373 and 18 more]; PDE8B [PMID 438652, 6173037, 8884271, 9210593, 9419816, 10725373 and 18 more]; PFKL [PMID 340460, 2115809, 2923620, 3338458, 3597357, 8401296 and 7 more]; PFKM [PMID 340460, 2115809, 2923620, 3338458, 3597357, 8401296 and 7 more]; PFKP [PMID 340460, 2115809, 2923620, 3338458, 3597357, 8401296 and 7 more]; PIGW [PMID 438652, 6173037, 10749848, 10884298, 14517336, 15026425]; PPCS [PMID 438652, 6173037, 10749848, 10884298, 15026425]; PRODH [PMID 1730675, 9514741, 10192398, 11280728, 15662599, 16600630 and 5 more]; PRPS1 [PMID 438652, 6173037, 10749848, 10884298, 15026425].
PYCR1 catalyses a step that follows the step catalysed by PRPS2 [PMID 438652, 6173037, 10749848, 10884298, 15026425]; PTS [PMID 1550553, 1651711, 7150615, 8012501, 8188243, 8687463 and 3 more]; SAT1 [PMID 438652, 6173037, 10749848, 10884298, 12803540, 15026425]; SAT2 [PMID 438652, 6173037, 10749848, 10884298, 12803540, 15026425]; SEPHS1 [PMID 438652, 6173037, 6461656, 8811175, 10749848, 10884298 and 1 more]; SLC25A16 [PMID 438652, 6173037, 10749848, 10884298, 14598172, 15026425]; SLC27A2 [PMID 438652, 6173037, 10749848, 10884298, 11591435, 15026425 and 4 more]; SLC27A3 [PMID 438652, 6173037, 10749848, 10884298, 15026425, 16357361 and 3 more]; SLC27A4 [PMID 9, 2009, 438652, 6173037, 10518211, 10749848 and 8 more]; SLC27A5 [PMID 438652, 6173037, 10749848, 10884298, 15026425, 16357361 and 3 more]; SLC27A6 [PMID 438652, 6173037, 10749848, 10884298, 15026425, 16357361 and 3 more]; SLC33A1 [PMID 438652, 6173037, 10749848, 10884298, 15026425]; SLC7A9 [PMID 438652, 6173037, 10749848, 10884298, 11076394, 11076396 and 2 more]; SOAT1 [PMID 438652, 6173037, 8407899, 10749848, 10884298, 15026425 and 1 more]; SOAT2 [PMID 438652, 6173037, 10749848, 10884298, 15026425]; SPTLC1 [PMID 438652, 6173037, 10749848, 10884298, 15026425]; SPTLC2 [PMID 438652, 6173037, 10749848, 10884298, 15026425]; TUSC3 [PMID 3597357, 7180843, 9214289, 19185523, 19185524]; VNN1 [PMID 3597357, 9214289, 10453733, 11047755]; VNN2 [PMID 3597357, 9214289, 10453733, 11047755]; VNN3P [PMID 3597357, 9214289, 10453733, 11047755].
PYCR1 catalyses a step that precedes the step catalysed by AACS [PMID 438652, 6173037, 10749848, 10843999, 10884298, 12623130 and 1 more]; ACAA1 [PMID 3597357, 4062874, 9214289, 10502673]; ACAA2 [PMID 3597357, 4062874, 9214289, 10502673]; ACADM [PMID 2565344, 12654921]; ACADS [PMID 2565344, 12654921]; ACADVL [PMID 11427448, 12654921, 20195903, 20490924]; ACAT2 [PMID 438652, 6173037, 10749848, 10884298, 15026425]; ACLY [PMID 438652, 2295639, 6173037, 10749848, 10884298, 15026425]; ACOT12 [PMID 238571, 438652, 2901103, 6173037, 10749848, 10843999 and 3 more]; ACOT6 [PMID 438652, 6173037, 9153233, 10092594, 10578051, 10749848 and 9 more]; ACP2 [PMID 438652, 3741411, 6173037, 6884990, 10749848, 10884298 and 3 more]; ACP3 [PMID 438652, 3741411, 6173037, 6884990, 10749848, 10884298 and 3 more]; ACP5 [PMID 438652, 3741411, 6173037, 6884990, 10749848, 10884298 and 3 more]; ACP6 [PMID 438652, 3741411, 6173037, 6884990, 10749848, 10884298 and 3 more]; ACSBG2 [PMID 438652, 6173037, 10749848, 10884298, 15026425, 16868315 and 1 more]; ACSL1 [PMID 438652, 1531127, 6173037, 10749848, 10884298, 15026425 and 1 more]; ACSL3 [PMID 438652, 1531127, 6173037, 10749848, 10884298, 15026425 and 1 more]; ACSL4 [PMID 438652, 6173037, 10749848, 10884298, 15026425, 15292367]; ACSL5 [PMID 438652, 1531127, 6173037, 10749848, 10884298, 15026425]; ACSS2 [PMID 438652, 6173037, 10749848, 10843999, 10884298, 12623130 and 1 more]; AK1 [PMID 438652, 6173037, 10749848, 10884298, 15026425]; AK5 [PMID 438652, 6173037, 9434148, 10749848, 10884298, 15026425]; AK7 [PMID 438652, 6173037, 10749848, 10884298, 15026425]; ALDH1A3 [PMID 438652, 6173037, 6884990, 10749848, 10884298, 11579996 and 3 more]; ALDH1B1 [PMID 3597357, 9214289, 10453733, 11047755].
PYCR1 catalyses a step that precedes the step catalysed by ALDH2 [PMID 3597357, 9214289, 10453733, 11047755]; ALDH3A1 [PMID 438652, 6173037, 6884990, 10749848, 10884298, 11579996 and 3 more]; ALDH3A2 [PMID 3597357, 9214289, 10453733, 11047755]; ALDH3B1 [PMID 438652, 6173037, 6884990, 10749848, 10884298, 11579996 and 3 more]; ALDH3B2 [PMID 438652, 6173037, 6884990, 10749848, 10884298, 11579996 and 3 more]; ALDH4A1 [PMID 8621661, 9700195, 10192398]; ALDH7A1 [PMID 3597357, 9214289, 10453733, 11047755]; ALDH9A1 [PMID 3597357, 9214289, 10453733, 11047755]; ALPG [PMID 438652, 3741411, 6173037, 6884990, 10749848, 10884298 and 3 more]; ALPI [PMID 438652, 3741411, 6173037, 6884990, 10749848, 10884298 and 3 more]; ALPL [PMID 438652, 3741411, 6173037, 6884990, 10749848, 10884298 and 3 more]; ALPP [PMID 438652, 3741411, 6173037, 6884990, 10749848, 10884298 and 3 more]; AMPD1 [PMID 438652, 1400401, 2345176, 6173037, 10749848, 10884298 and 1 more]; AMPD2 [PMID 438652, 1400401, 2345176, 6173037, 10749848, 10884298 and 1 more]; AMPD3 [PMID 438652, 1400401, 2345176, 6173037, 10749848, 10884298 and 1 more]; BAAT [PMID 438652, 6173037, 9153233, 10092594, 10578051, 10749848 and 10 more]; CFAP410 [PMID 340460, 2115809, 2923620, 3338458, 3597357, 8401296 and 7 more]; CHAT [PMID 438652, 6173037, 10749848, 10861222, 10884298, 15026425]; CPT1A [PMID 44, 438652, 3955080, 6173037, 7551818, 7977144 and 33 more]; CPT1B [PMID 44, 438652, 3955080, 6173037, 7551818, 7977144 and 33 more]; CPT1C [PMID 44, 438652, 3955080, 6173037, 7551818, 7977144 and 33 more]; CPT2 [PMID 44, 438652, 3955080, 6173037, 7551818, 7977144 and 33 more]; DBI [PMID 3597357, 8001684, 9214289, 11859412, 16908521, 20511713]; DHODH [PMID 3597357, 9214289, 9693067, 10727948]; ECI1 [PMID 8012501, 8188243, 15351645].
PYCR1 catalyses a step that precedes the step catalysed by ENPP1 [PMID 438652, 3741411, 6173037, 6884990, 10749848, 10884298 and 3 more]; ENTPD1 [PMID 3081514, 3597357, 9214289]; ENTPD3 [PMID 3081514, 3597357, 9214289]; ENTPD8 [PMID 3081514, 3597357, 9214289]; ETFDH [PMID 3597357, 9214289, 10444348, 12049629]; FASN [PMID 438652, 6173037, 9759482, 10749848, 10884298, 11756679 and 4 more]; GLYAT [PMID 657530, 3597357, 3707752, 9214289, 11406611]; GLYCTK [PMID 438652, 4561013, 6173037, 10749848, 10884298, 12815048 and 1 more]; GPD2 [PMID 438652, 1924964, 2009071, 2884217, 6173037, 7341659 and 4 more]; HADHB [PMID 3597357, 4062874, 9214289, 10502673, 12654921, 20195903 and 1 more]; IDH1 [PMID 438652, 1735445, 1988962, 2355017, 6173037, 6361812 and 4 more]; IDH2 [PMID 438652, 1735445, 1988962, 2355017, 6173037, 6361812 and 4 more]; IVD [PMID 3597357, 9214289]; MARK1 [PMID 340460, 2115809, 2923620, 3338458, 3597357, 8401296 and 7 more]; MCCC1 [PMID 3597357, 9214289, 11181649, 11406611]; MCCC2 [PMID 3597357, 9214289, 11181649, 11406611]; MPST [PMID 8012501, 8188243, 12654921]; MYO5B [PMID 3597357, 4062874, 9214289, 10502673]; NDUFA1 [PMID 3597357, 7180843, 9214289, 19185523, 19185524]; NDUFA10 [PMID 3597357, 7180843, 9214289, 19185523, 19185524]; NDUFA11 [PMID 3597357, 7180843, 9214289, 19185523, 19185524]; NDUFA12 [PMID 3597357, 7180843, 9214289, 19185523, 19185524]; NDUFA13 [PMID 3597357, 7180843, 9214289, 19185523, 19185524]; NDUFA2 [PMID 3597357, 7180843, 9214289, 19185523, 19185524]; NDUFA3 [PMID 3597357, 7180843, 9214289, 19185523, 19185524].
PYCR1 catalyses a step that precedes the step catalysed by NDUFA4 [PMID 3597357, 7180843, 9214289, 19185523, 19185524]; NDUFA5 [PMID 3597357, 7180843, 9214289, 19185523, 19185524]; NDUFA6 [PMID 3597357, 7180843, 9214289, 19185523, 19185524]; NDUFA7 [PMID 3597357, 7180843, 9214289, 19185523, 19185524]; NDUFA8 [PMID 3597357, 7180843, 9214289, 19185523, 19185524]; NDUFA9 [PMID 3597357, 7180843, 9214289, 19185523, 19185524]; NDUFAB1 [PMID 3597357, 7180843, 9214289, 19185523, 19185524]; NDUFB1 [PMID 3597357, 7180843, 9214289, 19185523, 19185524]; NDUFB10 [PMID 3597357, 7180843, 9214289, 19185523, 19185524]; NDUFB2 [PMID 3597357, 7180843, 9214289, 19185523, 19185524]; NDUFB3 [PMID 3597357, 7180843, 9214289, 19185523, 19185524]; NDUFB4 [PMID 3597357, 7180843, 9214289, 19185523, 19185524]; NDUFB5 [PMID 3597357, 7180843, 9214289, 19185523, 19185524]; NDUFB6 [PMID 3597357, 7180843, 9214289, 19185523, 19185524]; NDUFB7 [PMID 3597357, 7180843, 9214289, 19185523, 19185524]; NDUFB8 [PMID 3597357, 7180843, 9214289, 19185523, 19185524]; NDUFB9 [PMID 3597357, 7180843, 9214289, 19185523, 19185524]; NDUFC1 [PMID 3597357, 7180843, 9214289, 19185523, 19185524]; NDUFC2 [PMID 3597357, 7180843, 9214289, 19185523, 19185524]; NDUFS1 [PMID 3597357, 7180843, 9214289, 19185523, 19185524]; NDUFS2 [PMID 3597357, 7180843, 9214289, 19185523, 19185524]; NDUFS3 [PMID 3597357, 7180843, 9214289, 19185523, 19185524]; NDUFS4 [PMID 3597357, 7180843, 9214289, 19185523, 19185524]; NDUFS5 [PMID 3597357, 7180843, 9214289, 19185523, 19185524]; NDUFS6 [PMID 3597357, 7180843, 9214289, 19185523, 19185524].
PYCR1 catalyses a step that precedes the step catalysed by NDUFS7 [PMID 3597357, 7180843, 9214289, 19185523, 19185524]; NDUFS8 [PMID 3597357, 7180843, 9214289, 19185523, 19185524]; NDUFV1 [PMID 3597357, 7180843, 9214289, 19185523, 19185524]; NDUFV2 [PMID 3597357, 7180843, 9214289, 19185523, 19185524]; NDUFV3 [PMID 3597357, 7180843, 9214289, 19185523, 19185524]; NT5C2 [PMID 438652, 6173037, 10749848, 10884298, 11133996, 15026425]; NUDT12 [PMID 438652, 3741411, 6173037, 6884990, 10749848, 10884298 and 3 more]; OXSM [PMID 438652, 6173037, 9759482, 10749848, 10884298, 14598172 and 2 more]; PFKL [PMID 340460, 2115809, 2923620, 3338458, 3597357, 8401296 and 7 more]; PFKM [PMID 340460, 2115809, 2923620, 3338458, 3597357, 8401296 and 7 more]; PFKP [PMID 340460, 2115809, 2923620, 3338458, 3597357, 8401296 and 7 more]; PRPS1 [PMID 438652, 6173037, 10749848, 10884298, 15026425]; PRPS2 [PMID 438652, 6173037, 10749848, 10884298, 15026425]; PTS [PMID 1550553, 1651711, 7150615, 8012501, 8188243, 8687463 and 3 more]; SLC25A16 [PMID 438652, 6173037, 10749848, 10884298, 14598172, 15026425]; SLC27A2 [PMID 438652, 6173037, 10749848, 10884298, 11591435, 15026425 and 4 more]; SLC27A3 [PMID 438652, 6173037, 10749848, 10884298, 15026425, 16357361 and 3 more]; SLC27A4 [PMID 9, 2009, 438652, 6173037, 10518211, 10749848 and 8 more]; SLC27A5 [PMID 438652, 6173037, 10749848, 10884298, 15026425, 16357361 and 3 more]; SLC27A6 [PMID 438652, 6173037, 10749848, 10884298, 15026425, 16357361 and 3 more]; SLC7A9 [PMID 438652, 6173037, 10749848, 10884298, 11076394, 11076396 and 2 more]; TUSC3 [PMID 3597357, 7180843, 9214289, 19185523, 19185524]; VNN1 [PMID 3597357, 9214289, 10453733, 11047755]; VNN2 [PMID 3597357, 9214289, 10453733, 11047755]; VNN3P [PMID 3597357, 9214289, 10453733, 11047755].
PYCR1 controls consumption of (S)-3-hydroxylauroyl-CoA [PMID 8012501, 8188243]; 1-pyrroline-5-carboxylate; 3-methylbut-2-enoyl-CoA(4-) [PMID 3597357, 9214289]; L-proline [PMID 10192398]; adenosine 5'-monophosphate [PMID 438652, 6173037, 10749848, 10884298, 15026425]; chenodeoxycholate [PMID 438652, 6173037, 10749848, 10884298, 15026425]; chenodeoxycholoyl-CoA [PMID 438652, 6173037, 10749848, 10884298, 15026425]; coenzyme A(4-) [PMID 438652, 6173037, 10749848, 10884298, 15026425]; coenzyme Q10 [PMID 3597357, 9214289]; isovaleryl-CoA(4-) [PMID 3597357, 9214289]; myristoyl-CoA(4-) [PMID 12654921]; trans-dodec-2-enoyl-CoA(4-) [PMID 8012501, 8188243]; trans-tetradec-2-enoyl-CoA(4-) [PMID 12654921]; ubiquinol-10 [PMID 3597357, 9214289].
PYCR1 controls production of (S)-3-hydroxylauroyl-CoA [PMID 8012501, 8188243]; 1-pyrroline-5-carboxylate [PMID 10192398]; 3-methylbut-2-enoyl-CoA(4-) [PMID 3597357, 9214289]; L-proline; adenosine 5'-monophosphate [PMID 438652, 6173037, 10749848, 10884298, 15026425]; chenodeoxycholate [PMID 438652, 6173037, 10749848, 10884298, 15026425]; chenodeoxycholoyl-CoA [PMID 438652, 6173037, 10749848, 10884298, 15026425]; coenzyme A(4-) [PMID 438652, 6173037, 10749848, 10884298, 15026425]; coenzyme Q10 [PMID 3597357, 9214289]; isovaleryl-CoA(4-) [PMID 3597357, 9214289]; myristoyl-CoA(4-) [PMID 12654921]; trans-dodec-2-enoyl-CoA(4-) [PMID 8012501, 8188243]; trans-tetradec-2-enoyl-CoA(4-) [PMID 12654921]; ubiquinol-10 [PMID 3597357, 9214289].